Complex: Neuronal nicotinic acetylcholine receptor complex, alpha3-beta2
Organism: Homo sapiens
Complex Portal accession: CPX-2193
Also called: ionotropic acetylcholine receptor complex; neuronal nicotinic acetylcholine-gated receptor-channel complex; neuronal nicotinic acetylcholine-gated ion channel complex; neuronal nicotinic acetylcholine-gated cation channel complex; neuronal nicotinic cholinergic receptor complex; neuronal acetylcholine receptor; alpha3-beta2; neuronal nicotinic acetylcholine-gated receptor complex
Assembly: Heteropentamer

A ligand-gated ion channel receptor complex that is sensitive to endogenous achetylcholine and exogenous nicotinic agents. Ligand binding causes a conformational change of the receptor resulting in the formation of a pore that is permeable to Na+ and/or Ca2+ (inward) and K+ (outward) thereby depolarising the neuron. Mediates fast, short-lived synaptic transmission of neurotransmitters. Mainly found in autonomic ganglia. Upregulated by pro-inflammatory cytokines, like TNF-alpha.

Properties: Pentamer with probable stoichiometry of 2:3 or 3:2. The alpha subunit always supplies the ‘plus’-side of the ligand binding interface and determines ligand affinity whilst any subunit can supply the ‘minus’-binding side which determines ligand selectivity. At least two ligand binding sides are present. Each subunit has four transmembrane domains and the transmembrane domains 2 line the channel influencing channel conductance and ion selectivity. Signal sequences guide cotranslational assembly in the ER membrane. Palmitoylation of cysteine residues during assembly influence cell-specific expression on the plasma membrane. N-linked, NH2-terminal glycosylation is required for insertion into the plasma membrane. Phosphorylation of the cytoplasmic loop regulates assembly, expression and function. MW ~290 kD for pentamer.

Gene Ontology: acetylcholine binding (GO:0042166); acetylcholine-gated cation channel activity (GO:0022848); membrane depolarization (GO:0051899); nicotinic acetylcholine-gated receptor-channel complex (GO:0005892)

Components:
CHRNB2 processed chain (Neuronal acetylcholine receptor subunit beta-2, UniProt P17787-PRO_0000000379)
CHRNA3 processed chain (Neuronal acetylcholine receptor subunit alpha-3, UniProt P32297-PRO_0000000346)

Ligands: acetylcholine (CHEBI:15355); nicotine (CHEBI:18723)
Disease: Epilepsy; Susceptibility to nicotine dependence: Long term nicotine use can lead to neural adaptation either through post-translational upregulation of receptors at the plasma membrane, especially the high-affinity alpha4-beta2 type, or desensitisation or permanent inactivation affecting endogenous acetylcholine activation and pre-synaptic dopamine release.; Susceptibility to develop lung cancer
Rhea reactions: RHEA:29463, RHEA:29671, RHEA:34963
ChEMBL targets: CHEMBL2109234
Evidence: biological system reconstruction evidence based on paralogy evidence used in manual assertion (ECO:0005546)
References: PMID 19126755, PMID 10353988, PMID 19481063, PMID 8663494, PMID 11044728, PMID 25460185